lipoate biosynthesis and incorporation II (MetaCyc pathway)

4 reactions in ModelSEED biochemistry, ordered through shared intermediates.

1. ATP + octanoate + Lipoyl-Protein <=> PPi + AMP + Octanoylated-domains
  RXN0-5098.c, rxn26097
2. 2 S-Adenosyl-L-methionine + 2 H2S + Octanoylated-domains <=> 2 L-Methionine + 2 H+ + 2 5'-Deoxyadenosine + Lipoyl-Protein-N6-lipoyllysine
  LS, rxn26483; EC 2.8.1.8
3. ATP + octanoate + BCCP-monomers <=> PPi + AMP + H+ + Octanoylated-domains
  unnamed reaction, rxn44377
4. 2 S-Adenosyl-L-methionine + 7 H+ + Octanoylated-domains + 2 Reduced-ferredoxins + Fe4S4-Cluster-Protein <=> 2 L-Methionine + 2 H2S + 2 5'-Deoxyadenosine + 4 Fe+2 + Dihydro-Lipoyl-Proteins + 2 Oxidized-ferredoxins + Iron-Sulfur-Cluster-Scaffold-Proteins
  unnamed reaction, rxn42083

Classes: Lipoate Biosynthesis; Cofactor, Prosthetic Group, Electron Carrier, and Vitamin Biosynthesis